An enzyme

Reaction
  Hydrolysis of proteins, including elastin, by preferential cleavage: -Ala! > -Val!

This enzyme is myeloblastin.
EC 3.4.21.76
Class: Hydrolases > Acting on peptide bonds (peptidases) > Serine endopeptidases
Also called: leukocyte proteinase 3; leukocyte proteinase 4; Wegener's granulomatosis autoantigen; proteinase PR-3; proteinase-3; PMNL proteinase

Comment
  From polymorphonuclear leukocyte granules. In peptidase family S1 (trypsin family). Not inhibited by secretory leukocyte proteinase inhibitor

Orthologs
  myeloblastin (PRTN3, K01350): human PRTN3

History
  EC 3.4.21.76 created 1993

References
  Labbaye C et al. Wegener autoantigen and myeloblastin are encoded by a single mRNA. Proc Natl Acad Sci U S A 88:9253-6 (1991) PMID:1681549
  Rao NV et al. Characterization of proteinase-3 (PR-3), a neutrophil serine proteinase. Structural and functional properties. J Biol Chem 266:9540-8 (1991) PMID:2033050
  Brubaker MJ et al. Human neutrophil proteinase 3: mapping of the substrate binding site using peptidyl thiobenzyl esters. Biochem Biophys Res Commun 188:1318-24 (1992) PMID:1445363
  Kam CM et al. Substrate and inhibitor studies on proteinase 3. FEBS Lett 297:119-23 (1992) PMID:1551417
